TBK1 (Homo sapiens): relations recorded in HumanCyc
Pathway Commons derived these pairs by rule from the database's reactions. Any PMIDs belong to those reactions, and may not test the pair.

TBK1 catalyses a step that follows the step catalysed by OGA [PMID 11788610].